EC 3.4.24.7: interstitial collagenase (BRENDA) (part 3 of 7)
Reaction: Cleavage of the triple helix of collagen at about three-quarters of the length of the molecule from the N-terminus, at Gly775-/-Ile in the alpha1(I) chain. Cleaves synthetic substrates and alpha-macroglobulins at bonds where P1' is a hydrophobic residue
Inhibitors (-) in Homo sapiens: TIMP-2 (expression of TIMP-2 in addition to bisphosphonate treatment markedly reduces the number of osteolytic lesions in breast cancer and increases overall survival compared with treatment with bisphosphonates alone) [Guise 2009]; TIMP-1 (specific MMP-1 inhibitor. Inhibition of p38 signaling by SB203580 increases TIMP-1 secretion, as well as infection with Mycobacterium tuberculosis, overview) [Rand 2009]; TIMP-1 (determination in cell culture medium) [Green 2010]; TIMP-2 (determination in cell culture medium) [Green 2010]; TIMP-1 (no apparent regulation of the expression of TIMP-1 by either tumor necrosis factor or enamel matrix derivative) [Zeldich 2010]; TIMP-3 (is induced by enamel matrix derivative) [Zeldich 2010]; TIMP-1 (TIMP-1 from brain is upregulated in in the infarcted tissue compared to healthy control areas, overview) [Cuadrado 2009]; TIMP-2 (highly produced in brain microvessels) [Cuadrado 2009]; 1,10-phenanthroline (chelates the required Zn2+) [Williams 2009]; pedunculagin (potent inhibitory effect on MMP-1 and the increased type-I procollagen synthesis in ultraviolet B-induced human fibroblast) [Kim 2015]; epigallocatechin gallate (competitive. the galloyl group is important for inhibitory activity) [Nguyen 2013]; fisetin (mixed-type inhibition) [Lu 2013]; quercetin [Lu 2013]; EDTA (complete inhibition) [Stawikowski 2015]; astragaloside IV (AST, inhibits matrix metalloproteinase-1 in photoaging skin. Astragaloside IV is one of the major active compoxadnents extracted from Astragalus membranaceus. Effects of AST against collagen reducxadtion in UV-induced skin aging in human skin fibroblasts, and mechanism of multiple anti-photoaging effects, overview) [Chen 2015]; EDTA (complete inhibition at 20 mM) [Solomonov 2016]
Ki in Homo sapiens: Ki-values above 250 nM are determined for N-4-fluorophenylsulfonylureido-N-(5H-dibenzo[a,d]cyclohepten-5-yl)-glycine, N-4-chlorophenylsulfonylureido-N-(5H-dibenzo[a,d]cyclohepten-5-yl)-glycine, N-phenylsulfonylureido-N-[(5H-dibenzo[a,d]cyclohepten-5-yl)methylen]-glycine, N-4-methylphenylsulfonylureido-N-[(5H-dibenzo[a,d]cyclohepten-5-yl)methylen]-glycine, N-4-fluorophenylsulfonylureido-N-[(5H-dibenzo[a,d]cyclohepten-5-yl)ethylene]-glycine, N-4-methylphenylsulfonylureido-N-[(5H-dibenzo[a,d]cyclohepten-5-yl)ethylene]-glycine, N-4-fluorophenylsulfonylureido-N-(10,11,dihydro-5H-dibenzo[a,d]cyclohepten-5-yl)-glycine, N-4-chlorophenylsulfonylureido-N-(10,11,dihydro-5H-dibenzo[a,d]cyclohepten-5-yl)-glycine, N-4-methylphenylsulfonylureido-N-[(10,11,dihydro-5H-dibenzo[a,d]cyclohepten-5-yl)methylen]-glycine, N-4-fluorophenylsulfonylureido-N-[(10,11,dihydro-5H-dibenzo[a,d]cyclohepten-5-yl)ethylene]-glycine [Ilies 2003]; 0.000011 mM for N-4-fluorophenylsulfonylureido-N-[(5H-dibenzo[a,d]cyclohepten-5-yl)methylen]-glycine hydroxamate (pH 6.0, 37°C) [Ilies 2003]; 0.000013 mM for N-phenylsulfonylureido-N-[(5H-dibenzo[a,d]cyclohepten-5-yl)methylen]-glycine hydroxamate (pH 6.0, 37°C) [Ilies 2003]; 0.000013 mM for N-4-fluorophenylsulfonylureido-N-[(10,11-dihydro-5H-dibenzo[a,d]cyclohepten-5-yl)methylen]-glycine hydroxamate (pH 6.0, 37°C) [Ilies 2003]; 0.000014 mM for N-4-chlorophenylsulfonylureido-N-[(5H-dibenzo[a,d]cyclohepten-5-yl)methylen]-glycine hydroxamate (pH 6.0, 37°C) [Ilies 2003]; 0.000015 mM for N-2-methylphenylsulfonylureido-N-[(5H-dibenzo[a,d]cyclohepten-5-yl)methylen]-glycine hydroxamate (pH 6.0, 37°C) [Ilies 2003]; 0.000015 mM for N-4-methylphenylsulfonylureido-N-[(5H-dibenzo[a,d]cyclohepten-5-yl)methylen]-glycine hydroxamate (pH 6.0, 37°C) [Ilies 2003]; 0.000015 mM for N-phenylsulfonylureido-N-[(10,11-dihydro-5H-dibenzo[a,d]cyclohepten-5-yl)methylen]-glycine hydroxamate (pH 6.0, 37°C) [Ilies 2003]; 0.000017 mM for N-4-fluorophenylsulfonylureido-N-[(5H-dibenzo[a,d]cyclohepten-5-yl)ethylene]-glycine hydroxamate (pH 6.0, 37°C) [Ilies 2003]; 0.000018 mM for N-4-methylphenylsulfonylureido-N-[(10,11-dihydro-5H-dibenzo[a,d]cyclohepten-5-yl)methylen]-glycine hydroxamate (pH 6.0, 37°C) [Ilies 2003]; 0.00002 mM for N-4-chlorophenylsulfonylureido-N-[(5H-dibenzo[a,d]cyclohepten-5-yl)ethylene]-glycine hydroxamate (pH 6.0, 37°C) [Ilies 2003]; 0.000021 mM for N-4-fluorophenylsulfonylureido-N-(5H-dibenzo[a,d]cyclohepten-5-yl)-glycine hydroxamate (pH 6.0, 37°C) [Ilies 2003]
Ki in Homo sapiens: 0.000021 mM for N-4-fluorophenylsulfonylureido-N-[(10,11-dihydro-5H-dibenzo[a,d]cyclohepten-5-yl)ethylene]-glycine hydroxamate (pH 6.0, 37°C) [Ilies 2003]; 0.000024 mM for N-4-chlorophenylsulfonylureido-N-(5H-dibenzo[a,d]cyclohepten-5-yl)-glycine hydroxamate (pH 6.0, 37°C) [Ilies 2003]; 0.000024 mM for N-4-methylphenylsulfonylureido-N-[(5H-dibenzo[a,d]cyclohepten-5-yl)ethylene]-glycine hydroxamate (pH 6.0, 37°C) [Ilies 2003]; 0.000024 mM for N-4-chlorophenylsulfonylureido-N-[(10,11-dihydro-5H-dibenzo[a,d]cyclohepten-5-yl)ethylene]-glycine hydroxamate (pH 6.0, 37°C) [Ilies 2003]; 0.000025 mM for N-phenylsulfonylureido-N-(5H-dibenzo[a,d]cyclohepten-5-yl)-glycine hydroxamate (pH 6.0, 37°C) [Ilies 2003]; 0.000025 mM for N-4-fluorophenylsulfonylureido-N-(10,11-dihydro-5H-dibenzo[a,d]cyclohepten-5-yl)-glycine hydroxamate (pH 6.0, 37°C) [Ilies 2003]; 0.000029 mM for N-2-methylphenylsulfonylureido-N-[(5H-dibenzo[a,d]cyclohepten-5-yl)ethylene]-glycine hydroxamate (pH 6.0, 37°C) [Ilies 2003]; 0.00003 mM for N-4-methylphenylsulfonylureido-N-[(10,11-dihydro-5H-dibenzo[a,d]cyclohepten-5-yl)ethylene]-glycine hydroxamate (pH 6.0, 37°C) [Ilies 2003]; 0.000032 mM for N-4-methylphenylsulfonylureido-N-(5H-dibenzo[a,d]cyclohepten-5-yl)-glycine hydroxamate (pH 6.0, 37°C) [Ilies 2003]; 0.000036 mM for N-2-methylphenylsulfonylureido-N-(5H-dibenzo[a,d]cyclohepten-5-yl)-glycine hydroxamate (pH 6.0, 37°C) [Ilies 2003]; 0.000038 mM for N-2-methylphenylsulfonylureido-N-[(10,11-dihydro-5H-dibenzo[a,d]cyclohepten-5-yl)ethylene]-glycine hydroxamate (pH 6.0, 37°C) [Ilies 2003]; 0.000039 mM for N-2-methylphenylsulfonylureido-N-(10,11-dihydro-5H-dibenzo[a,d]cyclohepten-5-yl)-glycine hydroxamate (pH 6.0, 37°C) [Ilies 2003]; 0.000135 mM for 2-[benzyl([[(4-fluorophenyl)sulfonyl]amino]carbonyl)amino]-N-hydroxyacetamide (pH 6.0, 37°C) [Ilies 2003]; 0.000143 mM for 2-[benzyl([[(4-chlorophenyl)sulfonyl]amino]carbonyl)amino]-N-hydroxyacetamide (pH 6.0, 37°C) [Ilies 2003]; 0.000162 mM for 2-[benzyl([[(2-methylphenyl)sulfonyl]amino]carbonyl)amino]-N-hydroxyacetamide (pH 6.0, 37°C) [Ilies 2003]; 0.00017 mM for 2-[benzyl([[(4-methylphenyl)sulfonyl]amino]carbonyl)amino]-N-hydroxyacetamide (pH 6.0, 37°C) [Ilies 2003]; 0.00018 mM for N-4-fluorophenylsulfonylureido-N-[(5H-dibenzo[a,d]cyclohepten-5-yl)methylen]-glycine (pH 6.0, 37°C) [Ilies 2003]; 0.00019 mM for N-4-chlorophenylsulfonylureido-N-[(5H-dibenzo[a,d]cyclohepten-5-yl)ethylene]-glycine (pH 6.0, 37°C) [Ilies 2003]; 0.0002 mM for N-4-fluorophenylsulfonylureido-N-[(10,11,dihydro-5H-dibenzo[a,d]cyclohepten-5-yl)methylen]-glycine (pH 6.0, 37°C) [Ilies 2003]
Ki in Homo sapiens: 0.00023 mM for N-4-chlorophenylsulfonylureido-N-[(5H-dibenzo[a,d]cyclohepten-5-yl)methylen]-glycine (pH 6.0, 37°C) [Ilies 2003]; 0.0000108 mM for Ro31-9790 (wild-type enzyme) [Knauper 2001]; 0.0000128 mM for CT 1746 (exon 5 mutant enzyme) [Knauper 2001]; 0.0000603 mM for CT 1746 (wild-type enzyme) [Knauper 2001]; 0.0001893 mM for Ro31-9790 (exon 5 mutant enzyme) [Knauper 2001]; 0.000002 mM for N-Hydroxy-3-[(4-nitro-benzyl)-pentafluorobenzenesulfonyl-amino]-propionamide [Scozzafava 2000]; 0.000006 mM for N-Hydroxy-3-[(4-nitro-benzyl)-(3-trifluoromethyl-benzenesulfonyl)-amino]-propionamide [Scozzafava 2000]; 0.000018 mM for 3-[3-(2,4-Dichloro-phenyl)-1-(4-nitro-benzyl)-ureido]-N-hydroxy-propionamide [Scozzafava 2000]; 0.00002 mM for (3-[(2-hydroxycarbamoyl-ethyl)-(4-nitro-benzyl)-sulfamoyl]-phenyl)-carbamic acid tert-butyl ester [Scozzafava 2000]; 0.000021 mM for 3-[(4-Fluoro-benzenesulfonyl)-(4-nitro-benzyl)-amino]-N-hydroxy-propionamide [Scozzafava 2000]; 0.000021 mM for 3-[3-(4-Fluoro-phenyl)-1-(4-nitro-benzyl)-ureido]-N-hydroxy-propionamide [Scozzafava 2000]; 0.000022 mM for N-Hydroxy-3-[(4-nitro-benzyl)-trifluoromethanesulfonyl-amino]-propionamide [Scozzafava 2000]; 0.000023 mM for N-Hydroxy-3-[(4-nitro-benzyl)-trichloromethanesulfonyl-amino]-propionamide [Scozzafava 2000]; 0.000023 mM for N-Hydroxy-3-[(4-methoxy-benzenesulfonyl)-(4-nitro-benzyl)-amino]-propionamide [Scozzafava 2000]; 0.000023 mM for 3-[(4-Chloro-benzenesulfonyl)-(4-nitro-benzyl)-amino]-N-hydroxy-propionamide [Scozzafava 2000]; 0.000024 mM for 3-[(4-Bromo-benzenesulfonyl)-(4-nitro-benzyl)-amino]-N-hydroxy-propionamide [Scozzafava 2000]; 0.000024 mM for N-Hydroxy-3-[(4-nitro-benzyl)-(4-nitro-phenylsulfanyl)-amino]-propionamide [Scozzafava 2000]; 0.000024 mM for 3-[3-(4-Chloro-phenyl)-1-(4-nitro-benzyl)-ureido]-N-hydroxy-propionamide [Scozzafava 2000]; 0.000024 mM for [5-[(2-hydroxycarbamoyl-ethyl)-(4-nitro-benzyl)-sulfamoyl]-2-methoxy-phenyl]-carbamic acid tert-butyl ester [Scozzafava 2000]; 0.000025 mM for 3-[Benzenesulfonyl-(4-nitro-benzyl)-amino]-N-hydroxy-propionamide [Scozzafava 2000]; 0.000026 mM for 3-[3-(3-Chloro-phenyl)-1-(4-nitro-benzyl)-ureido]-N-hydroxy-propionamide [Scozzafava 2000]; 0.000027 mM for N-Hydroxy-3-[(4-nitro-benzyl)-phenylmethanesulfonyl-amino]-propionamide [Scozzafava 2000]; 0.000027 mM for 3-[(2,4-Dinitro-phenylsulfanyl)-(4-nitro-benzyl)-amino]-N-hydroxy-propionamide [Scozzafava 2000]; 0.000028 mM for N-Hydroxy-3-[(4-nitro-benzyl)-(2-nitro-phenylsulfanyl)-amino]-propionamide [Scozzafava 2000]
Ki in Homo sapiens: 0.00003 mM for 4-[(2-Hydroxycarbamoyl-ethyl)-(4-nitro-benzyl)-sulfamoyl]-benzoic acid [Scozzafava 2000]; 0.00003 mM for N-Hydroxy-3-[(4-nitro-benzyl)-(toluene-4-sulfonyl)-amino]-propionamide [Scozzafava 2000]; 0.00003 mM for 3-[(3-Chloro-4-nitro-benzenesulfonyl)-(4-nitro-benzyl)-amino]-N-hydroxy-propionamide [Scozzafava 2000]; 0.000031 mM for 3-[(2-Hydroxycarbamoyl-ethyl)-(4-nitro-benzyl)-sulfamoyl]-benzoic acid [Scozzafava 2000]; 0.000032 mM for 3-[3-Benzoyl-1-(4-nitro-benzyl)-ureido]-N-hydroxy-propionamide [Scozzafava 2000]; 0.000032 mM for N-Hydroxy-3-[(4-iodo-benzenesulfonyl)-(4-nitro-benzyl)-amino]-propionamide [Scozzafava 2000]; 0.000035 mM for N-Hydroxy-3-[(4-nitro-benzyl)-(2,4,6-trimethyl-benzenesulfonyl)-amino]-propionamide [Scozzafava 2000]; 0.000036 mM for 3-[3-(3,4-Dichloro-phenyl)-1-(4-nitro-benzyl)-ureido]-N-hydroxy-propionamide [Scozzafava 2000]; 0.000038 mM for N-Hydroxy-3-[dimethylsulfamoyl-(4-nitro-benzyl)-amino]-propionamide [Scozzafava 2000]; 0.00004 mM for 3-[3-(4-Chloro-phenylsulfonyl)-1-(4-nitro-benzyl)-ureido]-N-hydroxy-propionamide [Scozzafava 2000]; 0.000042 mM for N-Hydroxy-3-[1-(4-nitro-benzyl)-3-p-tolylsulfonyl-ureido]-propionamide [Scozzafava 2000]; 0.000043 mM for N-Hydroxy-3-[(2-nitro-benzenesulfonyl)-(4-nitro-benzyl)-amino]-propionamide [Scozzafava 2000]; 0.000047 mM for 3-[3-(4-Fluoro-phenylsulfonyl)-1-(4-nitro-benzyl)-ureido]-N-hydroxy-propionamide [Scozzafava 2000]; 0.00005 mM for 3-[(2,5-Dichloro-benzenesulfonyl)-(4-nitro-benzyl)-amino]-N-hydroxy-propionamide [Scozzafava 2000]; 0.00005 mM for 3-[(3-Chloro-4-ethylamino-benzenesulfonyl)-(4-nitro-benzyl)-amino]-N-hydroxy-propionamide [Scozzafava 2000]; 0.00005 mM for N-Hydroxy-3-[(3-nitro-benzenesulfonyl)-(4-nitro-benzyl)-amino]-propionamide [Scozzafava 2000]; 0.00005 mM for N-Hydroxy-3-[(4-nitro-benzenesulfonyl)-(4-nitro-benzyl)-amino]-propionamide [Scozzafava 2000]; 0.00005 mM for [4-[(2-hydroxycarbamoyl-ethyl)-(4-nitro-benzyl)-sulfamoyl]-phenyl]-carbamic acid tert-butyl ester [Scozzafava 2000]; 0.00005 mM for N-hydroxy-3-[(4-nitro-benzyl)-[3-(3-p-tolylsulfonyl-ureido)-benzenesulfonyl]-amino]-propionamide [Scozzafava 2000]; 0.000052 mM for N-Hydroxy-3-[1-(4-nitro-benzyl)-3-phenylsulfonyl-ureido]-propionamide [Scozzafava 2000]; 0.000055 mM for N-Hydroxy-3-[(4-nitro-benzyl)-(quinoline-8-sulfonyl)-amino]-propionamide [Scozzafava 2000]; 0.000055 mM for 3-[[4-[3-(4-fluoro-phenylsulfonyl)-ureido]-benzenesulfonyl]-(4-nitro-benzyl)-amino]-N-hydroxy-propionamide [Scozzafava 2000]
Ki in Homo sapiens: 0.000055 mM for 3-[[3-[3-(4-fluoro-phenylsulfonyl)-ureido]-benzenesulfonyl]-(4-nitro-benzyl)-amino]-N-hydroxy-propionamide [Scozzafava 2000]; 0.000055 mM for N-hydroxy-3-[(4-nitro-benzyl)-[3-(3-o-tolylsulfonyl-ureido)-benzenesulfonyl]-amino]-propionamide [Scozzafava 2000]; 0.000056 mM for 3-[[4-[3-(4-chloro-phenylsulfonyl)-ureido]-benzenesulfonyl]-(4-nitro-benzyl)-amino]-N-hydroxy-propionamide [Scozzafava 2000]; 0.000057 mM for 3-[((1R,4S)-7,7-Dimethyl-2-oxo-bicyclo[2.2.1]hept-1-ylmethanesulfonyl)-(4-nitro-benzyl)-amino]-N-hydroxy-propionamide [Scozzafava 2000]; 0.000057 mM for 3-[[3-[3-(4-chloro-phenylsulfonyl)-ureido]-benzenesulfonyl]-(4-nitro-benzyl)-amino]-N-hydroxy-propionamide [Scozzafava 2000]; 0.000057 mM for N-hydroxy-3-[(4-nitro-benzyl)-[4-(3-p-tolylsulfonyl-ureido)-benzenesulfonyl]-amino]-propionamide [Scozzafava 2000]; 0.000062 mM for N-hydroxy-3-[(4-nitro-benzyl)-[3-(3-phenylsulfonyl-ureido)-benzenesulfonyl]-amino]-propionamide [Scozzafava 2000]; 0.000065 mM for N-Hydroxy-3-[(naphthalene-2-sulfonyl)-(4-nitro-benzyl)-amino]-propionamide [Scozzafava 2000]; 0.000069 mM for N-Hydroxy-3-[(4-nitro-benzyl)-(nonachlorobutane-1-sulfonyl)-amino]-propionamide [Scozzafava 2000]; 0.000069 mM for N-Hydroxy-3-[1-(4-nitro-benzyl)-3-o-tolylsulfonyl-ureido]-propionamide [Scozzafava 2000]; 0.000069 mM for N-hydroxy-3-[(4-nitro-benzyl)-[4-(3-phenylsulfonyl-ureido)-benzenesulfonyl]-amino]-propionamide [Scozzafava 2000]; 0.00007 mM for N-hydroxy-3-[(4-nitro-benzyl)-[4-(3-o-tolylsulfonyl-ureido)-benzenesulfonyl]-amino]-propionamide [Scozzafava 2000]; 0.000077 mM for 3-[(Heptadecachlorooctane-1-sulfonyl)-(4-nitro-benzyl)-amino]-N-hydroxy-propionamide [Scozzafava 2000]; 0.000082 mM for N-Hydroxy-3-[(naphthalene-1-sulfonyl)-(4-nitro-benzyl)-amino]-propionamide [Scozzafava 2000]; 0.000087 mM for N-Hydroxy-3-[methanesulfonyl-(4-nitro-benzyl)-amino]-propionamide [Scozzafava 2000]; 0.000089 mM for 3-[(5-Dimethylamino-naphthalene-1-sulfonyl)-(4-nitro-benzyl)-amino]-N-hydroxy-propionamide [Scozzafava 2000]; 0.5 mM for ClCH2CO-(N-OH)Leu-Ala-Gly-NH2 (25°C, pH 7.4, Tris buffer) [Lin 1991]; 2.5 mM for ClCH2CO-(N-OH)Phe-Ala-Ala-NH2 (25°C, pH 7.4, Tris buffer) [Lin 1991]; 0.002 mM for phthaloyl-Gly-PSI[POOHNH]-Ile-Trp-(S)NHCH-(Me)Ph (phosphonamidate inhibitor, pH 6.5, 25 °C, 50 mM HEPES buffer, 10 mM CaCl2, 1 mM 4,4'-dithiodipyridine) [Galardy 1992]; 0.002 mM for C3H7-POOH-Ile-Trp-NHMe (phosphonamidate inhibitor, pH 6.5, 25 °C, 50 mM HEPES buffer, 10 mM CaCl2, 1 mM 4,4'-dithiodipyridine) [Galardy 1992]
Ki in Homo sapiens: 0.002 mM for EtO-POOH-Ile-Tyr(OBzl)-Gly (phosphoramidate inhibitor, pH 6.5, 25 °C, 50 mM HEPES buffer, 10 mM CaCl2, 1 mM 4,4'-dithiodipyridine, substrate Ac-Pro-Leu-Gly-SCH(iBu)CO-Leu-Leu-GlyOEt) [Galardy 1992]; 0.004 mM for EtO-POOH-CH2-Leu-Trp-NHMe (pH 6.5, 25 °C, 50 mM HEPES buffer, 10 mM CaCl2, 1 mM 4,4'-dithiodipyridine) [Galardy 1992]; 0.012 mM for EtO-POOH-Ile-Trp-NHMe (phosphoramidate inhibitor, pH 6.5, 25 °C, 50 mM HEPES buffer, 10 mM CaCl2, 1 mM 4,4'-dithiodipyridine, substrate Ac-Pro-Leu-Gly-SCH(iBu)CO-Leu-Leu-GlyOEt) [Galardy 1992]; 0.02 mM for EtO-POOH-Ile-Tyr-Gly (phosphoramidate inhibitor, pH 6.5, 25 °C, 50 mM HEPES buffer, 10 mM CaCl2, 1 mM 4,4'-dithiodipyridine, substrate Ac-Pro-Leu-Gly-SCH(iBu)CO-Leu-Leu-GlyOEt) [Galardy 1992]; 0.045 mM for EtO-POOH-Ile-Leu-Gly (phosphoramidate inhibitor, pH 6.5, 25 °C, 50 mM HEPES buffer, 10 mM CaCl2, 1 mM 4,4'-dithiodipyridine, substrate Ac-Pro-Leu-Gly-SCH(iBu)CO-Leu-Leu-GlyOEt) [Galardy 1992]; 0.12 mM for EtO-POOH-Ile-Ala-Gly (phosphoramidate inhibitor, pH 6.5, 25 °C, 50 mM HEPES buffer, 10 mM CaCl2, 1 mM 4,4'-dithiodipyridine, substrate Ac-Pro-Leu-Gly-SCH(iBu)CO-Leu-Leu-GlyOEt) [Galardy 1992]; 0.27 mM for EtO-POOH-Ile-Ala-Gly-Glu-Arg(NO2)-Gly (phosphoramidate inhibitor, pH 6.5, 25 °C, 50 mM HEPES buffer, 10 mM CaCl2, 1 mM 4,4'-dithiodipyridine, substrate Ac-Pro-Leu-Gly-SCH(iBu)CO-Leu-Leu-GlyOEt, weak inhibition) [Galardy 1992]; 0.3 mM for hexyl-POOH-O-Leu-Trp-NHMe (pH 6.5, 25 °C, 50 mM HEPES buffer, 10 mM CaCl2, 1 mM 4,4'-dithiodipyridine) [Galardy 1992]; 0.4 mM for EtO-POOH-Ile-Ala-Gly-Glu-Arg-Gly (phosphoramidate inhibitor, pH 6.5, 25 °C, 50 mM HEPES buffer, 10 mM CaCl2, 1 mM 4,4'-dithiodipyridine, substrate Ac-Pro-Leu-Gly-SCH(iBu)CO-Leu-Leu-GlyOEt, weak inhibition) [Galardy 1992]; 0.5 mM for EtO-POOH-Ile-Ala-Gly-Gln-Arg-Gly (phosphoramidate inhibitor, pH 6.5, 25 °C, 50 mM HEPES buffer, 10 mM CaCl2, 1 mM 4,4'-dithiodipyridine, substrate Ac-Pro-Leu-Gly-SCH(iBu)CO-Leu-Leu-GlyOEt, weak inhibition) [Galardy 1992]; 0.0105 mM for epigallocatechin gallate (pH 7.5, 25°C) [Nguyen 2013]; 0.00135 mM for fisetin (pH 7.5, 40°C) [Lu 2013]; 0.00149 mM for quercetin (pH 7.5, 40°C) [Lu 2013]
IC50 in Homo sapiens: 0.00975 mM for pedunculagin (pH 7.5, 20°C) [Kim 2015]; 0.014 mM for epigallocatechin gallate (pH 7.5, 25°C) [Nguyen 2013]
KM in Homo sapiens: 0.0012 mM for acetyl-Pro-Leu-Gly-Leu-Leu-Gly-OC2H5 [Weingarten 1985]; 0.0013 mM for acetyl-Pro-Leu-Gly-Ile-Leu-Gly-OC2H5 [Weingarten 1985]; 0.0039 mM for acetyl-Pro-Leu-Gly-SCH[CH2CH(CH3)2CO]-Leu-Leu-OC2H5 [Weingarten 1985]; 0.8 mM for type I collagen [Fields 1987]; 2.4 mM for GPQGIAGT [Fields 1987]; 2.8 mM for GPQGLAGQ [Fields 1987]; 3.3 mM for GPQGIAGQ [Fields 1987]; 3.6 mM for GPLGIAGQ [Fields 1987]; 3.6 mM for GPQGIAGA [Fields 1987]; 4.9 mM for GPVGIAGQ [Fields 1987]; 5.6 mM for GPRGIAGQ [Fields 1987]; 0.0008 mM for human type I collagen [Sudbeck 1992]; 0.0013 mM for human type III collagen [Sudbeck 1992]; 0.0021 mM for human type II collagen [Sudbeck 1992]; 0.0612 mM for fTHP-3 (30°C, MMP-1) [Lauer-Fields 2001]; 0.0666 mM for fTHP-3 (30°C, MMP-1(DELTA243-450)) [Lauer-Fields 2001]; 0.0037 mM for [alpha1(I)]2alpha2(I)772-784 triple-helical peptide (mutant enzyme E200A) [Lauer-Fields 2002]; 0.0208 mM for [alpha1(II)769-783] fluorogenic triple-helical peptide-4 (wild-type enzyme) [Lauer-Fields 2002]; 0.0612 mM for [alpha1(II)769-783] fluorogenic triple-helical peptide-3 (wild-type enzyme) [Lauer-Fields 2002]; 0.063 mM for alpha1(I)772-786 triple-helical peptide (wild-type enzyme) [Lauer-Fields 2002]; 0.171 mM for [alpha1(II)769-783] single-stranded peptide-3 (wild-type enzyme) [Lauer-Fields 2002]; 0.2076 mM for alpha1(I)772-786 triple-helical peptide (mutant enzyme DELTA243-450) [Lauer-Fields 2002]; 0.63 mM for Gly-Pro-Gln-Gly-Ile-Ala-Gly-Gln-Gln-Arg-Gly-Val-Val-Gly-Leu-Hyp-NH2 (wild-type enzyme) [Lauer-Fields 2002]; 3.3 mM for Gly-Pro-Gln-Gly-Ile-Ala-Gly-Gln-Gln (wild-type enzyme) [Lauer-Fields 2002]; kinetics with wild-type and mutant FG-5015 I785P type III collagen substrates, overview [Williams 2009]; 0.0013 mM for type III collagen (pH 7.5, 25°C, wild-type substrate) [Williams 2009]; 0.00025 mM for collagen I alpha-2 chain (pH not specified in the publication, 37°C, MMP-1: 1-protonated) [Gioia 2010]; 0.00086 mM for collagen I alpha-1 chain (pH not specified in the publication, 37°C, MMP-1: 1-protonated) [Gioia 2010]; 0.0011 mM for collagen I alpha-1 chain (pH not specified in the publication, 37°C, MMP-1: 1-protonated) [Gioia 2010]; 0.0024 mM for collagen I alpha-2 chain (pH not specified in the publication, 37°C, MMP-1: 2-protonated) [Gioia 2010]; 0.0028 mM for collagen I alpha-2 chain (pH not specified in the publication, 37°C, MMP-1: 1-protonated) [Gioia 2010]; 0.004 mM for collagen I alpha-2 chain (pH not specified in the publication, 37°C, MMP-1: 2-protonated) [Gioia 2010]
KM in Homo sapiens: 0.0075 mM for collagen I alpha-1 chain (pH not specified in the publication, 37°C, MMP-1: 0-protonated) [Gioia 2010]; 0.01 mM for collagen I alpha-2 chain (pH not specified in the publication, 37°C, MMP-1: 0-protonated) [Gioia 2010]; 0.016 mM for collagen I alpha-1 chain (pH not specified in the publication, 37°C, MMP-1: 2-protonated) [Gioia 2010]; 0.045 mM for collagen I alpha-1 chain (pH not specified in the publication, 37°C, MMP-1: 0-protonated) [Gioia 2010]; 0.12 mM for collagen I alpha-1 chain (pH not specified in the publication, 37°C, MMP-1: 3-protonated) [Gioia 2010]; 0.14 mM for collagen I alpha-2 chain (pH not specified in the publication, 37°C, MMP-1: 3-protonated) [Gioia 2010]; 0.17 mM for collagen I alpha-1 chain (pH not specified in the publication, 37°C, MMP-1: 2-protonated) [Gioia 2010]; 0.46 mM for collagen I alpha-2 chain (pH not specified in the publication, 37°C, MMP-1: 3-protonated) [Gioia 2010]; 0.53 mM for collagen I alpha-2 chain (pH not specified in the publication, 37°C, MMP-1: 0-protonated) [Gioia 2010]; 0.74 mM for collagen I alpha-1 chain (pH not specified in the publication, 37°C, MMP-1: 3-protonated) [Gioia 2010]; 0.026 mM for 2,4-dinitrophenyl-Pro-Leu-Ala-Leu-Trp-Ala-Arg-OH (pH 7.5, 25°C) [Nguyen 2013]; 0.013 mM for 2,4-dinitrophenyl-Pro-beta-cyclohexyl-Ala-Gly-Cys(Me)-His-Ala-Lys(N-methyl-2-aminobenzoyl)-NH2 (pH 7.5, 40°C) [Lu 2013]; kinetic analysis, Michaelis-Menten kinetic model [Stawikowski 2015]
kcat in Homo sapiens: 4.3 s-1 for acetyl-Pro-Leu-Gly-Ile-Leu-Gly-OC2H5 [Weingarten 1985]; 5.83 s-1 for acetyl-Pro-Leu-Gly-Leu-Leu-Gly-OC2H5 [Weingarten 1985]; 103 s-1 for acetyl-Pro-Leu-Gly-SCH[CH2CH(CH3)2CO]-Leu-Leu-OC2H5 [Weingarten 1985]; 0.00278 s-1 for type I collagen [Fields 1987]; 0.0717 s-1 for GPRGIAGQ [Fields 1987]; 0.15 s-1 for GPVGIAGQ [Fields 1987]; 0.203 s-1 for GPQGIAGQ [Fields 1987]; 0.217 s-1 for GPQGIAGA [Fields 1987]; 0.263 s-1 for GPQGIAGT [Fields 1987]; 0.27 s-1 for GPQGLAGQ [Fields 1987]; 0.333 s-1 for GPLGIAGQ [Fields 1987]; 0.000267 s-1 for human type II collagen [Sudbeck 1992]; 0.0056 s-1 for human type III collagen [Sudbeck 1992]; 0.0148 s-1 for human type I collagen [Sudbeck 1992]; 0.153 s-1 for human type III collagen [Sudbeck 1992]; 0.08 s-1 for fTHP-3 (30°C, MMP-1) [Lauer-Fields 2001]; 0.087 s-1 for fTHP-3 (30°C, MMP-1(DELTA243-450)) [Lauer-Fields 2001]; 0.04 s-1 for [alpha1(II)769-783] fluorogenic triple-helical peptide-4 (wild-type enzyme) [Lauer-Fields 2002]; 0.08 s-1 for [alpha1(II)769-783] fluorogenic triple-helical peptide-3 (wild-type enzyme) [Lauer-Fields 2002]; 0.11 s-1 for alpha1(I)772-786 triple-helical peptide (wild-type enzyme) [Lauer-Fields 2002]; 0.2 s-1 for Gly-Pro-Gln-Gly-Ile-Ala-Gly-Gln-Gln (wild-type enzyme) [Lauer-Fields 2002]; 0.25 s-1 for [alpha1(II)769-783] single-stranded peptide-3 (wild-type enzyme) [Lauer-Fields 2002]; 0.28 s-1 for alpha1(I)772-786 triple-helical peptide (mutant enzyme DELTA243-450) [Lauer-Fields 2002]; 0.51 s-1 for Gly-Pro-Gln-Gly-Ile-Ala-Gly-Gln-Gln-Arg-Gly-Val-Val-Gly-Leu-Hyp-NH2 (wild-type enzyme) [Lauer-Fields 2002]; 0.077 s-1 for type III collagen (pH 7.5, 25°C, wild-type substrate) [Williams 2009]; 0.014 s-1 for collagen I alpha-2 chain (pH not specified in the publication, 37°C, MMP-1: 2-protonated) [Gioia 2010]; 0.089 s-1 for collagen I alpha-2 chain (pH not specified in the publication, 37°C, MMP-1: 1-protonated) [Gioia 2010]; 0.21 s-1 for collagen I alpha-1 chain (pH not specified in the publication, 37°C, MMP-1: 0-protonated) [Gioia 2010]; 0.3 s-1 for collagen I alpha-1 chain (pH not specified in the publication, 37°C, MMP-1: 1-protonated) [Gioia 2010]; 0.43 s-1 for collagen I alpha-1 chain (pH not specified in the publication, 37°C, MMP-1: 2-protonated) [Gioia 2010]; 0.54 s-1 for collagen I alpha-2 chain (pH not specified in the publication, 37°C, MMP-1: 3-protonated) [Gioia 2010]; 0.65 s-1 for collagen I alpha-1 chain (pH not specified in the publication, 37°C, MMP-1: 3-protonated) [Gioia 2010]
kcat in Homo sapiens: 0.66 s-1 for collagen I alpha-1 chain (pH not specified in the publication, 37°C, MMP-1: 1-protonated) [Gioia 2010]; 0.79 s-1 for collagen I alpha-2 chain (pH not specified in the publication, 37°C, MMP-1: 2-protonated) [Gioia 2010]; 1.83 s-1 for collagen I alpha-1 chain (pH not specified in the publication, 37°C, MMP-1: 2-protonated) [Gioia 2010]; 4.09 s-1 for collagen I alpha-2 chain (pH not specified in the publication, 37°C, MMP-1: 3-protonated) [Gioia 2010]; 4.56 s-1 for collagen I alpha-1 chain (pH not specified in the publication, 37°C, MMP-1: 0-protonated) [Gioia 2010]; 5.44 s-1 for collagen I alpha-2 chain (pH not specified in the publication, 37°C, MMP-1: 1-protonated) [Gioia 2010]; 10.41 s-1 for collagen I alpha-1 chain (pH not specified in the publication, 37°C, MMP-1: 3-protonated) [Gioia 2010]; 16.9 s-1 for collagen I alpha-2 chain (pH not specified in the publication, 37°C, MMP-1: 0-protonated) [Gioia 2010]; 58.61 s-1 for collagen I alpha-2 chain (pH not specified in the publication, 37°C, MMP-1: 0-protonated) [Gioia 2010]
kcat/KM in Homo sapiens: 58 mM-1 s-1 for type III collagen (pH 7.5, 25°C, wild-type substrate) [Williams 2009]; 0.88 mM-1 s-1 for collagen I alpha-1 chain (pH not specified in the publication, 37°C, MMP-1: 3-protonated) [Gioia 2010]; 1.2 mM-1 s-1 for collagen I alpha-2 chain (pH not specified in the publication, 37°C, MMP-1: 3-protonated) [Gioia 2010]; 2.5 mM-1 s-1 for collagen I alpha-1 chain (pH not specified in the publication, 37°C, MMP-1: 2-protonated) [Gioia 2010]; 3.5 mM-1 s-1 for collagen I alpha-2 chain (pH not specified in the publication, 37°C, MMP-1: 2-protonated) [Gioia 2010]; 28 mM-1 s-1 for collagen I alpha-1 chain (pH not specified in the publication, 37°C, MMP-1: 0-protonated) [Gioia 2010]; 30 mM-1 s-1 for collagen I alpha-2 chain (pH not specified in the publication, 37°C, MMP-1: 3-protonated) [Gioia 2010]; 88 mM-1 s-1 for collagen I alpha-1 chain (pH not specified in the publication, 37°C, MMP-1: 3-protonated) [Gioia 2010]; 100 mM-1 s-1 for collagen I alpha-1 chain (pH not specified in the publication, 37°C, MMP-1: 0-protonated) [Gioia 2010]; 110 mM-1 s-1 for collagen I alpha-2 chain (pH not specified in the publication, 37°C, MMP-1: 0-protonated) [Gioia 2010]; 120 mM-1 s-1 for collagen I alpha-1 chain (pH not specified in the publication, 37°C, MMP-1: 2-protonated) [Gioia 2010]; 330 mM-1 s-1 for collagen I alpha-2 chain (pH not specified in the publication, 37°C, MMP-1: 2-protonated) [Gioia 2010]; 350 mM-1 s-1 for collagen I alpha-2 chain (pH not specified in the publication, 37°C, MMP-1: 1-protonated) [Gioia 2010]; 360 mM-1 s-1 for collagen I alpha-1 chain (pH not specified in the publication, 37°C, MMP-1: 1-protonated) [Gioia 2010]; 630 mM-1 s-1 for collagen I alpha-1 chain (pH not specified in the publication, 37°C, MMP-1: 1-protonated) [Gioia 2010]; 1600 mM-1 s-1 for collagen I alpha-2 chain (pH not specified in the publication, 37°C, MMP-1: 0-protonated) [Gioia 2010]; 1900 mM-1 s-1 for collagen I alpha-2 chain (pH not specified in the publication, 37°C, MMP-1: 1-protonated) [Gioia 2010]
Specific activity in Homo sapiens: activity in primary lung fibroblast cell lines in presence or absence of substance P, overview [Ramos 2007]; quantitative MMP-1 expression analysis by RT-PCR [Fineschi 2006]; quantitative MMP-1 expression analysis by RT-PCR in presence or absence of enzyme inhibitors [Shim 2008]; basal activity in different subjects, overview [Genevay 2009]

References:
[Weingarten 1985] Weingarten, H.; Martin, R.; Feder, J. Synthetic substrates of vertebrate collagenase (1985), Biochemistry, 24, 6730-6734.
[Fields 1987] Fields, G.B.; van Wart, H.E.; Birkedal-Hansen, H. Sequence specificity of human skin fibroblast collagenase. Evidence for the role of collagen structure in determining the collagenase (1987), J. Biol. Chem., 262, 6221-6226.
[Sudbeck 1992] Sudbeck, H.D.; Jeffrey, J.J.; Welgus, H.G.; Mecham, R.P.; McCourt, D.; Parks, W.C. Purification and characterization of bovine interstitial collagenase and tissue inhibitor metalloproteinases (1992), Arch. Biochem. Biophys., 293, 370-376.
[Lauer-Fields 2001] Lauer-Fields, J.L.; Broder, T.; Sritharan, T.; Chung, L.; Nagase, H.; Fields, G.B. Kinetic analysis of matrix metalloproteinase activity using fluorogenic triple-helical substrates (2001), Biochemistry, 40, 5795-5803.
[Lauer-Fields 2002] Lauer-Fields, J.L.; Fields, G.B. Triple-helical peptide analysis of collagenolytic protease activity (2002), Biol. Chem., 383, 1095-1105.
[Ilies 2003] Ilies, M.; Banciu, M.D.; Scozzafava, A.; Ilies, M.A.; Caproiu, M.T.; Supuran, C.T. Protease inhibitors: synthesis of bacterial collagenase and matrix metalloproteinase inhibitors incorporating arylsulfonylureido and 5-dibenzo-suberenyl/suberyl moieties (2003), Bioorg. Med. Chem., 11, 2227-2239.
[Knauper 2001] Knauper, V.; Patterson, M.L.; Gomis-Ruth, F.X.; Smith, B.; Lyons, A.; Docherty, A.J.; Murphy, G. The role of exon 5 in fibroblast collagenase (MMP-1) substrate specificity and inhibitor selectivity (2001), Eur. J. Biochem., 268, 1888-1896.
[Scozzafava 2000] Scozzafava, A.; Ilies, M.A.; Manole, G.; Supuran, C.T. Protease inhibitors. Part 12. Synthesis of potent matrix metalloproteinase and bacterial collagenase inhibitors incorporating sulfonylated N-4-nitrobenzyl-beta-alanine hydroxamate moieties (2000), Eur. J. Pharm. Sci., 11, 69-79.
[Lin 1991] Lin, T.Y.; Kuo, D.W. Inactivation of human fibroblast collagenase by chloroacetyl N-hydroxypeptide derivatives (1991), J. Enzyme Inhib., 5, 33-40.
[Galardy 1992] Galardy, R.E.; Grobelny, D.; Kortylewicz, Z.P.; Poncz, L. Inhibition of human skin fibroblast collagenase by phosphorus-containing peptides (1992), Matrix Suppl., 1, 259-262.
[Ramos 2007] Ramos, C.; Montano, M.; Cisneros, J.; Sommer, B.; Delgado, J.; Gonzalez-Avila, G. Substance P up-regulates matrix metalloproteinase-1 and down-regulates collagen in human lung fibroblast (2007), Exp. Lung Res., 33, 151-167.
[Fineschi 2006] Fineschi, S.; Reith, W.; Guerne, P.A.; Dayer, J.; Chizzolini, C. Proteasome blockade exerts an antifibrotic activity by coordinately down-regulating type I collagen and tissue inhibitor of metalloproteinase-1 and up-regulating metalloproteinase-1 production in human dermal fibroblasts (2006), FASEB J., 20, 562-564.
[Shim 2008] Shim, J.S.; Kwon, Y.Y.; Hwang, J.K. The effects of panduratin A isolated from Kaempferia pandurata on the expression of matrix metalloproteinase-1 and type-1 procollagen in human skin fibroblasts (2008), Planta Med., 74, 239-244.
[Genevay 2009] Genevay, S.; Finckh, A.; Mezin, F.; Tessitore, E.; Guerne, P.A. Influence of cytokine inhibitors on concentration and activity of MMP-1 and MMP-3 in disc herniation (2009), Arthritis Res. Ther., 11, R169.
[Guise 2009] Guise, T.A. Breaking down bone: new insight into site-specific mechanisms of breast cancer osteolysis mediated by metalloproteinases (2009), GENES DEV., 23, 2117-2123.
[Rand 2009] Rand, L.; Green, J.A.; Saraiva, L.; Friedland, J.S.; Elkington, P.T. Matrix metalloproteinase-1 is regulated in tuberculosis by a p38 MAPK-dependent, p-aminosalicylic acid-sensitive signaling cascade (2009), J. Immunol., 182, 5865-5872.
[Green 2010] Green, J.A.; Elkington, P.T.; Pennington, C.J.; Roncaroli, F.; Dholakia, S.; Moores, R.C.; Bullen, A.; Porter, J.C.; Agranoff, D.; Edwards, D.R.; Friedland, J.S. Mycobacterium tuberculosis upregulates microglial matrix metalloproteinase-1 and -3 expression and secretion via NF-kappaB- and activator protein-1-dependent monocyte networks (2010), J. Immunol., 184, 6492-6503.
[Zeldich 2010] Zeldich, E.; Koren, R.; Dard, M.; Weinberg, E.; Weinreb, M.; Nemcovsky, C.E. Enamel matrix derivative induces the expression of tissue inhibitor of matrix metalloproteinase-3 in human gingival fibroblasts via extracellular signal-regulated kinase (2010), J. Periodontal Res., 45, 200-206.
[Cuadrado 2009] Cuadrado, E.; Rosell, A.; Penalba, A.; Slevin, M.; Alvarez-Sabin, J.; Ortega-Aznar, A.; Montaner, J. Vascular MMP-9/TIMP-2 and neuronal MMP-10 up-regulation in human brain after stroke: a combined laser microdissection and protein array study (2009), J. Proteome Res., 8, 3191-3197.
[Williams 2009] Williams, K.E.; Olsen, D.R. Matrix metalloproteinase-1 cleavage site recognition and binding in full-length human type III collagen (2009), Matrix Biol., 28, 373-379.
[Gioia 2010] Gioia, M.; Fasciglione, G.F.; Monaco, S.; Iundusi, R.; Sbardella, D.; Marini, S.; Tarantino, U.; Coletta, M. pH dependence of the enzymatic processing of collagen I by MMP-1 (fibroblast collagenase), MMP-2 (gelatinase A), and MMP-14 ectodomain (2010), J. Biol. Inorg. Chem., 15, 1219-1232.
[Kim 2015] Kim, H.H.; Kim, D.H.; Oh, M.H.; Park, K.J.; Heo, J.H.; Lee, M.W. Inhibition of matrix metalloproteinase-1 and type-I procollagen expression by phenolic compounds isolated from the leaves of Quercus mongolica in ultraviolet-irradiated human fibroblast cells (2015), Arch. Pharm. Res., 38, 11-17.
[Nguyen 2013] Nguyen, T.T.; Moon, Y.H.; Ryu, Y.B.; Kim, Y.M.; Nam, S.H.; Kim, M.S.; Kimura, A.; Kim, D. The influence of flavonoid compounds on the in vitro inhibition study of a human fibroblast collagenase catalytic domain expressed in E. coli (2013), Enzyme Microb. Technol., 52, 26-31.
[Lu 2013] Lu, W.; Zhu, J.; Zou, S.; Li, X.; Huang, J. The efficient expression of human fibroblast collagenase in Escherichia coli and the discovery of flavonoid inhibitors (2013), J. Enzyme Inhib. Med. Chem., 28, 741-746.
[Stawikowski 2015] Stawikowski, M.J.; Stawikowska, R.; Fields, G.B. Collagenolytic matrix metalloproteinase activities toward peptomeric triple-helical substrates (2015), Biochemistry, 54, 3110-3121 .
[Chen 2015] Chen, B.; Li, R.; Yan, N.; Chen, G.; Qian, W.; Jiang, H.L.; Ji, C.; Bi, Z.G. Astragaloside IV controls collagen reduction in photoaging skin by improving transforming growth factor-beta/Smad signaling suppression and inhibiting matrix metalloproteinase-1 (2015), Mol. Med. Rep., 11, 3344-3348 .
[Solomonov 2016] Solomonov, I.; Zehorai, E.; Talmi-Frank, D.; Wolf, S.G.; Shainskaya, A.; Zhuravlev, A.; Kartvelishvily, E.; Visse, R.; Levin, Y.; Kampf, N.; Jaitin, D.A.; David, E.; Amit, I.; Nagase, H.; Sagi, I. Distinct biological events generated by ECM proteolysis by two homologous collagenases (2016), Proc. Natl. Acad. Sci. USA, 113, 10884-10889 .